Pathway: pyridoxine 5'-phosphate biosynthesis
Organism: Anaplasma marginale (strain St. Maries)

Class: Cofactor biosynthesis

Sub-pathway: pyridoxine 5'-phosphate from D-erythrose 4-phosphate
Step 5 of 5: Pyridoxine 5'-phosphate synthase, gene pdxJ (AM434), UniProt Q3V7J9, EC 2.6.99.2
  3-amino-2-oxopropyl phosphate + 1-deoxy-D-xylulose 5-phosphate = pyridoxine 5'-phosphate + phosphate + 2 H2O + H(+) [RHEA:15265]
  Location: Cytoplasm
  Function: Catalyzes the complicated ring closure reaction between the two acyclic compounds 1-deoxy-D-xylulose-5-phosphate (DXP) and 3-amino-2-oxopropyl phosphate (1-amino-acetone-3-phosphate or AAP) to form pyridoxine 5'-phosphate (PNP) and inorganic phosphate.
  Evidence for the pathway: by sequence model
